Operon: uspC
Organism: Escherichia coli K-12 MG1655
Source: RegulonDB 14.5
Location: 1979753-1980181, forward strand
Promoter sequences: the transcription start is the capital letter

Genes in order:
1. uspC (b1895): universal stress protein C

Transcription units:
- uspC; activated by ppGpp, Nac. Weak evidence.
